# References for The Holin of Phage SGF2 (H-PSGF2) Family (TC 1.E.68)

Lu, H., Z. Li, A. Elbaz, and S.Q. Ni. (2023). Synergistic action of phages and lytic proteins with antibiotics: a combination strategy to target bacteria and biofilms. BMC Microbiol 23: 149.